MNXR177602: RXN-9904.c

Reaction: trans-2-methyl-4-carboxylatomethylenebut-2-en-1,4-olide + chloride = (2Z,4E)-4-chloro-2-methylmuconate
Mass and charge balanced.
Compounds:
- trans-2-methyl-4-carboxylatomethylenebut-2-en-1,4-olide (MNXM14291; chebi:231643), C7H5O4, charge -1, SMILES CC1=C/C(=C/C(=O)[O-])OC1=O
- chloride (MNXM735978; chebi:17996), Cl, charge -1, SMILES [Cl-]
- (2Z,4E)-4-chloro-2-methylmuconate (MNXM6871; chebi:231610), C7H5ClO4, charge -2, SMILES C/C(=C/C(Cl)=C\C(=O)[O-])C(=O)[O-]

The same reaction in each source database:
- ModelSEED rxn25923 (RXN-9904.c): 4-chloro-2-methyl-cis,cis-muconate = Cl- + 2-methyl-trans-dienelactone
